AT3G54250, diphosphomevalonate decarboxylase (Arabidopsis thaliana)
============================================================

Lipid-related gene in the LIPID MAPS Proteome Database (LMP010148). Gene ID 824592. UniProt F4JCU3.

GO function: ATP binding (IEA); diphosphomevalonate decarboxylase activity (IEA); kinase activity (IEA)
GO process: isopentenyl diphosphate biosynthetic process, mevalonate pathway (IEA)
GO component: cytosol (IEA)
Domains: Diphosphomevalonate decarboxylase; Diphosphomevalonate/phosphomevalonate decarboxylase; GHMP kinase N-terminal domain; GHMP kinase, C-terminal domain; Ribosomal protein S5 domain 2-type fold; Ribosomal protein S5 domain 2-type fold, subgroup